ABCA4 (Homo sapiens): relations recorded in HumanCyc
These relations were computed from reaction records, so a cited paper may support only one of the underlying steps.

ABCA4 catalyses a step that precedes the step catalysed by DHRS3 [PMID 9490294, 9705317, 10075733, 11123914, 11245473, 12036956 and 4 more]; DHRS4 [PMID 9490294, 9705317, 10075733, 11123914, 11245473, 12036956 and 4 more]; DHRS9 [PMID 12618084]; RDH10 [PMID 12407145]; RDH11 [PMID 9490294, 9705317, 10075733, 11123914, 11245473, 12036956 and 4 more]; RDH12 [PMID 9490294, 10075733, 10753906, 11123914, 12226107, 15258582 and 3 more]; RDH8 [PMID 9490294, 10075733, 10753906, 11123914, 15865448].
ABCA4 controls transport of the chemical all-trans-retinal [PMID 9490294, 10075733, 11123914].